Schematic diagram comparing an overview of natural transformation systems in Gram-negative bacteria to the proposed RcGTA recipient capability pathway and a noncontractile tailed phage pathway
Homologues of Genetic Transformation DNA Import Genes Are Required for Rhodobacter capsulatus Gene Transfer Agent Recipient Capability Regulated by the Response Regulator CtrA. Cedric A. Brimacombe, et al. J Bacteriol. 2015 Aug;197(16):2653-2663. PMC4507343, F5

Schematic diagram comparing an overview of natural transformation systems in Gram-negative bacteria to the proposed RcGTA recipient capability pathway and a noncontractile tailed phage pathway. The conserved steps in natural transformation are shown on the left. DNA is taken up by a transformation-dedicated pilus (Tfb), which binds dsDNA and brings it into the periplasm, where it is processed into ssDNA by an unknown process. DNA then enters the cytoplasm via the ComEC inner membrane protein in a pathway involving ComF. Upon cytoplasmic internalization, ssDNA is bound by DprA, which functions to recruit the RecA recombinase to polymerize onto ssDNA, promoting a homology search and subsequent recombination into the chromosome (). The proposed model of RcGTA, shown in the center, involves the same steps for DNA import and recombination into the chromosome as those in natural transformation. It is unknown how RcGTA-injected DNA traverses the periplasm or whether DNA enters the cell as ssDNA or dsDNA. Passage through the peptidoglycan (PG) likely is facilitated by the RcGTA protein p14, which degrades PG (). Shown on the right is a model of noncontractile tailed phage infection, with the tape measure protein (TMP) used to traverse the outer membrane, periplasm, and cytoplasmic membrane (). CFP, central tail fiber protein; LPS, lipopolysaccharide; CPS, capsular polysaccharide. (The natural transformation pathway image was adapted from reference with permission of the publisher.)

Candidate Homo sapiens genes, from OCR of the figure and alias matching: PARTICL, IRF6, CFP, CDKN2A, S100A9, CDK2AP2, SUB1, RPP14, LAMTOR2, SF3B6, H3P8, EMP1, RAD51
